One subsystem of iUMN146_1321, a genome-scale metabolic model of Escherichia coli UM146: 271 reactions and 6 genes (part 1 of 2).

reaction | equation | compartment | EC | gene rule | PMID
(R)-Propane-1,2-diol transport via diffusion (extracellular to periplasm) | (R)-Propane-1,2-diol [extracellular space] <=> (R)-Propane-1,2-diol [periplasm] | several | - | UM146_16010 or UM146_12900 or UM146_10035 or UM146_05725 | -
(S)-Propane-1,2-diol transport via diffusion (extracellular to periplasm) | (S)-Propane-1,2-diol [extracellular space] <=> (S)-Propane-1,2-diol [periplasm] | several | - | UM146_16010 or UM146_12900 or UM146_10035 or UM146_05725 | -
23cAMP transport via diffusion (extracellular to periplasm) | 2',3'-Cyclic AMP [extracellular space] <=> 2',3'-Cyclic AMP [periplasm] | several | - | UM146_16010 or UM146_12900 or UM146_10035 or UM146_05725 | -
23cCMP transport via diffusion (extracellular to periplasm) | 2',3'-Cyclic CMP [extracellular space] <=> 2',3'-Cyclic CMP [periplasm] | several | - | UM146_16010 or UM146_12900 or UM146_10035 or UM146_05725 | -
23cGMP transport via diffusion (extracellular to periplasm) | 2',3'-Cyclic GMP [extracellular space] <=> 2',3'-Cyclic GMP [periplasm] | several | - | UM146_16010 or UM146_12900 or UM146_10035 or UM146_05725 | -
23cUMP transport via diffusion (extracellular to periplasm) | 2',3'-Cyclic UMP [extracellular space] <=> 2',3'-Cyclic UMP [periplasm] | several | - | UM146_16010 or UM146_12900 or UM146_10035 or UM146_05725 | -
2,3-diaminopropionate transport via diffusion | 2,3-diaminopropionate [extracellular space] <=> 2,3-diaminopropionate [periplasm] | several | - | UM146_16010 or UM146_12900 or UM146_10035 or UM146_05725 | -
Meso-2,6-Diaminoheptanedioate transport via diffusion (extracellular to periplasm) | Meso-2,6-Diaminoheptanedioate [extracellular space] <=> Meso-2,6-Diaminoheptanedioate [periplasm] | several | - | UM146_16010 or UM146_12900 or UM146_10035 or UM146_05725 | -
Dihydroxyphenylacetaldehyde transport via diffusion (extracellular to periplasm) | 3,4-Dihydroxyphenylacetaldehyde [extracellular space] <=> 3,4-Dihydroxyphenylacetaldehyde [periplasm] | several | - | UM146_16010 or UM146_12900 or UM146_10035 or UM146_05725 | -
3AMP transport via diffusion (extracellular to periplasm) | 3 AMP [extracellular space] <=> 3 AMP [periplasm] | several | - | UM146_16010 or UM146_12900 or UM146_10035 or UM146_05725 | -
3CMP transport via diffusion (extracellular to periplasm) | 3 CMP [extracellular space] <=> 3 CMP [periplasm] | several | - | UM146_16010 or UM146_12900 or UM146_10035 or UM146_05725 | -
3GMP transport via diffusion (extracellular to periplasm) | Guanosine 3 phosphate [extracellular space] <=> Guanosine 3 phosphate [periplasm] | several | - | UM146_12900 or UM146_10035 or UM146_05725 or UM146_16010 | -
3-hydroxypropionate transport via diffusion (extracellular to periplasm) | 3-Hydroxypropanoate [extracellular space] <=> 3-Hydroxypropanoate [periplasm] | several | - | UM146_10035 or UM146_12900 or UM146_05725 or UM146_16010 | -
LalaDgluMdapDala (pentapeptide) transport via diffusion (extracellular to periplasm) | L-alanine-D-glutamate-meso-2,6-diaminoheptanedioate-D-alanine [extracellular space] <=> L-alanine-D-glutamate-meso-2,6-diaminoheptanedioate-D-alanine [periplasm] | several | - | UM146_16010 or UM146_12900 or UM146_10035 or UM146_05725 | -
5-Dehydro-D-gluconate transport via diffusion (extracellular to periplasm) | 5-Dehydro-D-gluconate [extracellular space] <=> 5-Dehydro-D-gluconate [periplasm] | several | - | UM146_16010 or UM146_12900 or UM146_05725 or UM146_10035 | -
5-Methylthio-D-ribose transport via proton diffusion (extracellular to periplasm) | 5-Methylthio-D-ribose [extracellular space] <=> 5-Methylthio-D-ribose [periplasm] | several | - | UM146_10035 or UM146_12900 or UM146_05725 or UM146_16010 | -
4-aminobutyrate transport via diffusion (extracellular to periplasm) | 4-Aminobutanoate [extracellular space] <=> 4-Aminobutanoate [periplasm] | several | - | UM146_16010 or UM146_12900 or UM146_10035 or UM146_05725 | -
LalaDgluMdap (tripeptide) transport via diffusion (extracellular to periplasm) | L-alanine-D-glutamate-meso-2,6-diaminoheptanedioate [extracellular space] <=> L-alanine-D-glutamate-meso-2,6-diaminoheptanedioate [periplasm] | several | - | UM146_16010 or UM146_12900 or UM146_10035 or UM146_05725 | -
3UMP transport via diffusion (extracellular to periplasm) | 3 UMP [extracellular space] <=> 3 UMP [periplasm] | several | - | UM146_16010 or UM146_12900 or UM146_10035 or UM146_05725 | -
4-hydroxyphenylacetaldehyde transport via diffusion (extracellular to periplasm) | 4-Hydroxyphenylacetaldehyde [extracellular space] <=> 4-Hydroxyphenylacetaldehyde [periplasm] | several | - | UM146_16010 or UM146_12900 or UM146_10035 or UM146_05725 | -
Acetoacetate transport via diffusion (extracellular to periplasm) | Acetoacetate [extracellular space] <=> Acetoacetate [periplasm] | several | - | UM146_16010 or UM146_12900 or UM146_10035 or UM146_05725 | -
Acetaldehyde transport via diffusion (extracellular to periplasm) | Acetaldehyde [extracellular space] <=> Acetaldehyde [periplasm] | several | - | UM146_16010 or UM146_12900 or UM146_10035 or UM146_05725 | -
N-Acetyl-D-glucosamine transport via diffusion (extracellular to periplasm) | N-Acetyl-D-glucosamine [extracellular space] <=> N-Acetyl-D-glucosamine [periplasm] | several | - | UM146_16010 or UM146_12900 or UM146_10035 or UM146_05725 | -
N-acetyl-D-galactosamine 1-phosphate transport via diffusion (extracellular to periplasm) | N-Acetyl-D-galactosamine 1-phosphate [extracellular space] <=> N-Acetyl-D-galactosamine 1-phosphate [periplasm] | several | - | UM146_16010 or UM146_12900 or UM146_10035 or UM146_05725 | -
N-acetyl-D-galactosamine transport via diffusion (extracellular to periplasm) | N-Acetyl-D-galactosamine [extracellular space] <=> N-Acetyl-D-galactosamine [periplasm] | several | - | UM146_16010 or UM146_12900 or UM146_10035 or UM146_05725 | -
N-acetyl-D-mannosamine transport via diffusion (extracellular to periplasm) | N-Acetyl-D-mannosamine [extracellular space] <=> N-Acetyl-D-mannosamine [periplasm] | several | - | UM146_16010 or UM146_12900 or UM146_10035 or UM146_05725 | -
N-acetylmuramate transport via diffusion (extracellular to periplasm) | N-Acetylmuramate [extracellular space] => N-Acetylmuramate [periplasm] | several | - | UM146_16010 or UM146_12900 or UM146_10035 or UM146_05725 | -
N-acetyl-D-glucosamine 1-phosphate transport via diffusion (extracellular to periplasm) | N-Acetyl-D-glucosamine 1-phosphate [extracellular space] <=> N-Acetyl-D-glucosamine 1-phosphate [periplasm] | several | - | UM146_16010 or UM146_12900 or UM146_10035 or UM146_05725 | -
Adenine transport via diffusion (extracellular to periplasm) | Adenine [extracellular space] <=> Adenine [periplasm] | several | - | UM146_16010 or UM146_12900 or UM146_10035 or UM146_05725 | -
O-Acetyl-L-serine transport via diffusion (extracellular to periplasm) | O-Acetyl-L-serine [extracellular space] <=> O-Acetyl-L-serine [periplasm] | several | - | UM146_10035 or UM146_05725 or UM146_16010 or UM146_12900 | -
Acetate transport via diffusion (extracellular to periplasm) | Acetate [extracellular space] <=> Acetate [periplasm] | several | - | UM146_16010 or UM146_12900 or UM146_10035 or UM146_05725 | -
Agmatine transport via diffusion (extracellular to periplasm) | Agmatine [extracellular space] <=> Agmatine [periplasm] | several | - | UM146_16010 or UM146_12900 or UM146_10035 or UM146_05725 | -
L-alanine transport via diffusion (extracellular to periplasm) | L-Alanine [extracellular space] <=> L-Alanine [periplasm] | several | - | UM146_16010 or UM146_12900 or UM146_10035 or UM146_05725 | -
Alpha-ketoglutarate transport via diffusion (extracellular to periplasm) | 2-Oxoglutarate [extracellular space] <=> 2-Oxoglutarate [periplasm] | several | - | UM146_16010 or UM146_12900 or UM146_10035 or UM146_05725 | -
D-alanyl-D-alanine (DalaDala) transport via diffusion (extracellular to periplasm) | D-Alanyl-D-alanine [extracellular space] <=> D-Alanyl-D-alanine [periplasm] | several | - | UM146_16010 or UM146_12900 or UM146_10035 or UM146_05725 | -
Allantoin transport via diffusion (extracellular to periplasm) | Allantoin [extracellular space] <=> Allantoin [periplasm] | several | - | UM146_16010 or UM146_12900 or UM146_10035 or UM146_05725 | -
Allose transport via diffusion (extracellular to periplasm) | D-Allose [extracellular space] <=> D-Allose [periplasm] | several | - | UM146_16010 or UM146_12900 or UM146_10035 or UM146_05725 | -
AMP transport via diffusion (extracellular to periplasm) | AMP [extracellular space] <=> AMP [periplasm] | several | - | UM146_05725 or UM146_12900 or UM146_10035 or UM146_16010 | -
GlcNAc-anhMurNAc transport via diffusion (extracellular to periplasm) | N-Acetyl-D-glucosamine(anhydrous)N-Acetylmuramic acid [extracellular space] <=> N-Acetyl-D-glucosamine(anhydrous)N-Acetylmuramic acid [periplasm] | several | - | UM146_16010 or UM146_12900 or UM146_10035 or UM146_05725 | -
Arbutin transport via diffusion (extracellular to periplasm) | Arbutin [extracellular space] => Arbutin [periplasm] | several | - | UM146_05725 or UM146_10035 or UM146_16010 or UM146_12900 | -
L-arabinose transport via diffusion (extracellular to periplasm) | L-Arabinose [extracellular space] <=> L-Arabinose [periplasm] | several | - | UM146_16010 or UM146_12900 or UM146_10035 or UM146_05725 | -
L-arginine transport via diffusion (extracellular to periplasm) | L-Arginine [extracellular space] <=> L-Arginine [periplasm] | several | - | UM146_16010 or UM146_12900 or UM146_10035 or UM146_05725 | -
L-ascorbate transport via diffusion (extracellular to periplasm) | L-Ascorbate [extracellular space] <=> L-Ascorbate [periplasm] | several | - | UM146_16010 or UM146_12900 or UM146_10035 or UM146_05725 | -
L-aspartate transport via diffusion (extracellular to periplasm) | L-Aspartate [extracellular space] <=> L-Aspartate [periplasm] | several | - | UM146_16010 or UM146_12900 or UM146_10035 or UM146_05725 | -
L-asparagine transport via diffusion (extracellular to periplasm) | L-Asparagine [extracellular space] <=> L-Asparagine [periplasm] | several | - | UM146_16010 or UM146_12900 or UM146_10035 or UM146_05725 | -
Arsenite transport via diffusion (extracellular to periplasm) | Arsenite [extracellular space] <=> Arsenite [periplasm] | several | - | UM146_16010 or UM146_12900 or UM146_10035 or UM146_05725 | -
Beta-alanine transport via diffusion (extracellular to periplasm) | Beta-Alanine [extracellular space] <=> Beta-Alanine [periplasm] | several | - | UM146_16010 or UM146_12900 or UM146_10035 or UM146_05725 | -
Chloride (Cl-1) transport via diffusion (extracellular to periplasm) | Chloride [extracellular space] <=> Chloride [periplasm] | several | - | UM146_16010 or UM146_12900 or UM146_10035 or UM146_05725 | -
CMP transport via diffusion (extracellular to periplasm) | CMP [extracellular space] <=> CMP [periplasm] | several | - | UM146_16010 or UM146_12900 or UM146_10035 or UM146_05725 | -
Chloramphenicol transport via diffusion (extracellular to periplasm) | Chloramphenicol [extracellular space] <=> Chloramphenicol [periplasm] | several | - | UM146_10035 or UM146_05725 or UM146_12900 or UM146_16010 | -
CO2 transport via diffusion (extracellular to periplasm) | CO2 [extracellular space] <=> CO2 [periplasm] | several | - | UM146_16010 or UM146_12900 or UM146_10035 or UM146_05725 | -
Biotin transport via diffusion (extracellular to periplasm) | Biotin [extracellular space] <=> Biotin [periplasm] | several | - | UM146_05725 or UM146_10035 or UM146_16010 or UM146_12900 | -
Butanesulfonate transport via diffusion (extracellular to periplasm) | Butanesulfonate [extracellular space] <=> Butanesulfonate [periplasm] | several | - | UM146_16010 or UM146_12900 or UM146_10035 or UM146_05725 | -
Cobalt (Co+2) transport via diffusion (extracellular to periplasm) | Co2+ [extracellular space] <=> Co2+ [periplasm] | several | - | UM146_16010 or UM146_12900 or UM146_10035 or UM146_05725 | -
Butyrate transport via diffusion (extracellular to periplasm) | Butyrate (n-C4:0) [extracellular space] <=> Butyrate (n-C4:0) [periplasm] | several | - | UM146_16010 or UM146_12900 or UM146_10035 or UM146_05725 | -
Calcium (Ca+2) transport via diffusion (extracellular to periplasm) | Calcium [extracellular space] <=> Calcium [periplasm] | several | 3.6.3.8 | UM146_16010 or UM146_12900 or UM146_10035 or UM146_05725 | -
Cadmium (Cd+2) transport via diffusion (extracellular to periplasm) | Cadmium [extracellular space] <=> Cadmium [periplasm] | several | - | UM146_16010 or UM146_12900 or UM146_10035 or UM146_05725 | -
Copper (Cu+2) transport via diffusion (extracellular to periplasm) | Copper [extracellular space] <=> Copper [periplasm] | several | - | UM146_05725 or UM146_16010 or UM146_12900 or UM146_10035 | -
D-carnitine transport via diffusion (extracellular to periplasm) | D-Carnitine [extracellular space] <=> D-Carnitine [periplasm] | several | - | UM146_10035 or UM146_05725 or UM146_12900 or UM146_16010 | -
Copper (Cu+1) transport via diffusion (extracellular to periplasm) | Cu+ [extracellular space] <=> Cu+ [periplasm] | several | - | UM146_16010 or UM146_12900 or UM146_10035 or UM146_05725 | -
Cyanide transport via diffusion (extracellular to periplasm) | Hydrogen cyanide [extracellular space] <=> Hydrogen cyanide [periplasm] | several | - | UM146_16010 or UM146_12900 or UM146_10035 or UM146_05725 | -
L-carnitine transport via diffusion (extracellular to periplasm) | L-Carnitine [extracellular space] <=> L-Carnitine [periplasm] | several | - | UM146_16010 or UM146_12900 or UM146_10035 or UM146_05725 | -
Cytosine transport via diffusion (extracellular to periplasm) | Cytosine [extracellular space] <=> Cytosine [periplasm] | several | - | UM146_16010 or UM146_12900 or UM146_10035 or UM146_05725 | -
Cyanate transport via diffusion (extracellular to periplasm) | Cyanate [extracellular space] <=> Cyanate [periplasm] | several | - | UM146_16010 or UM146_12900 or UM146_10035 or UM146_05725 | -
D-cysteine transport via diffusion (extracellular to periplasm) | D-Cysteine [extracellular space] <=> D-Cysteine [periplasm] | several | - | UM146_16010 or UM146_12900 or UM146_10035 or UM146_05725 | -
L-cysteine transport via diffusion (extracellular to periplasm) | L-Cysteine [extracellular space] <=> L-Cysteine [periplasm] | several | - | UM146_16010 or UM146_12900 or UM146_10035 or UM146_05725 | -
1,5-Diaminopentane transport via diffusion (extracellular to periplasm) | 1,5-Diaminopentane [extracellular space] <=> 1,5-Diaminopentane [periplasm] | several | - | UM146_16010 or UM146_12900 or UM146_10035 or UM146_05725 | -
Cytidine transport via diffusion (extracellular to periplasm) | Cytidine [extracellular space] <=> Cytidine [periplasm] | several | - | UM146_16010 or UM146_12900 or UM146_10035 or UM146_05725 | -
Decanoate transport via diffusion (extracellular to periplasm) | Decanoate (n-C10:0) [extracellular space] <=> Decanoate (n-C10:0) [periplasm] | several | - | UM146_16010 or UM146_12900 or UM146_10035 or UM146_05725 | -
D-lactate transport via diffusion (extracellular to periplasm) | D-Lactate [extracellular space] <=> D-Lactate [periplasm] | several | - | UM146_16010 or UM146_12900 or UM146_10035 or UM146_05725 | -
DCMP transport via diffusion (extracellular to periplasm) | DCMP [extracellular space] <=> DCMP [periplasm] | several | - | UM146_16010 or UM146_12900 or UM146_10035 or UM146_05725 | -
2-dehydro-3-deoxy-D-gluconate transport via diffusion (extracellular to periplasm) | 2-Dehydro-3-deoxy-D-gluconate [extracellular space] <=> 2-Dehydro-3-deoxy-D-gluconate [periplasm] | several | - | UM146_12900 or UM146_10035 or UM146_05725 or UM146_16010 | -
DGMP transport via diffusion (extracellular to periplasm) | DGMP [extracellular space] <=> DGMP [periplasm] | several | - | UM146_16010 or UM146_12900 or UM146_10035 or UM146_05725 | -
D-Alanine transport via diffusion (extracellular to periplasm) | D-Alanine [extracellular space] <=> D-Alanine [periplasm] | several | - | UM146_16010 or UM146_12900 or UM146_10035 or UM146_05725 | -
DAMP transport via diffusion (extracellular to periplasm) | DAMP [extracellular space] <=> DAMP [periplasm] | several | - | UM146_16010 or UM146_12900 or UM146_10035 or UM146_05725 | -
Deoxyguanosine transport via diffusion (extracellular to periplasm) | Deoxyguanosine [extracellular space] <=> Deoxyguanosine [periplasm] | several | - | UM146_16010 or UM146_12900 or UM146_10035 or UM146_05725 | -
Dihydroxyacetone transport via diffusion (extracellular to periplasm) | Dihydroxyacetone [extracellular space] <=> Dihydroxyacetone [periplasm] | several | - | UM146_16010 or UM146_12900 or UM146_10035 or UM146_05725 | -
DIMP transport via diffusion (extracellular to periplasm) | DIMP C10H12N4O7P [extracellular space] <=> DIMP C10H12N4O7P [periplasm] | several | - | UM146_16010 or UM146_12900 or UM146_10035 or UM146_05725 | -
Deoxyinosine transport via diffusion (extracellular to periplasm) | Deoxyinosine [extracellular space] <=> Deoxyinosine [periplasm] | several | - | UM146_16010 or UM146_12900 or UM146_10035 or UM146_05725 | -
L-Cysteinylglycine transport via diffusion (extracellular to periplasm) | Cys Gly [extracellular space] <=> Cys Gly [periplasm] | several | - | UM146_16010 or UM146_12900 or UM146_10035 or UM146_05725 | -
Dimethyl sulfoxide transport via diffusion (extracellular to periplasm) | Dimethyl sulfoxide [extracellular space] <=> Dimethyl sulfoxide [periplasm] | several | - | UM146_16010 or UM146_12900 or UM146_10035 or UM146_05725 | -
Dimethyl sulfide transport via diffusion (extracellular to periplasm) | Dimethyl sulfide [extracellular space] <=> Dimethyl sulfide [periplasm] | several | - | UM146_16010 or UM146_12900 or UM146_10035 or UM146_05725 | -
Dopamine transport via diffusion (extracellular to periplasm) | Dopamine [extracellular space] <=> Dopamine [periplasm] | several | - | UM146_16010 or UM146_12900 or UM146_10035 or UM146_05725 | -
Choline transport via diffusion (extracellular to periplasm) | Choline [extracellular space] <=> Choline [periplasm] | several | - | UM146_16010 or UM146_12900 or UM146_10035 or UM146_05725 | -
Doxorubicin transport via diffusion (extracellular to periplasm) | Doxorubicin [extracellular space] <=> Doxorubicin [periplasm] | several | - | UM146_10035 or UM146_05725 or UM146_12900 or UM146_16010 | -
D-serine transport via diffusion (extracellular to periplasm) | D-Serine [extracellular space] <=> D-Serine [periplasm] | several | - | UM146_16010 or UM146_12900 or UM146_10035 or UM146_05725 | -
DTMP transport via diffusion (extracellular to periplasm) | DTMP [extracellular space] <=> DTMP [periplasm] | several | - | UM146_16010 or UM146_12900 or UM146_10035 or UM146_05725 | -
DUMP transport via diffusion (extracellular to periplasm) | DUMP [extracellular space] <=> DUMP [periplasm] | several | - | UM146_16010 or UM146_12900 or UM146_10035 or UM146_05725 | -
Chitobiose transport via diffusion (extracellular to periplasm) | N,N'-diacetylchitobiose [extracellular space] <=> N,N'-diacetylchitobiose [periplasm] | several | - | UM146_05725 or UM146_12900 or UM146_10035 or UM146_16010 | -
Citrate transport via diffusion (extracellular to periplasm) | Citrate [extracellular space] <=> Citrate [periplasm] | several | - | UM146_16010 or UM146_12900 or UM146_10035 or UM146_05725 | -
Fructose 6-phosphate transport via diffusion (extracellular to periplasm) | D-Fructose 6-phosphate [extracellular space] <=> D-Fructose 6-phosphate [periplasm] | several | - | UM146_16010 or UM146_12900 or UM146_10035 or UM146_05725 | -
Ethanolamine transport via diffusion (extracellular) | Ethanolamine [extracellular space] <=> Ethanolamine [periplasm] | several | - | UM146_16010 or UM146_12900 or UM146_10035 or UM146_05725 | -
Ethanesulfonate transport via diffusion (extracellular to periplasm) | Ethanesulfonate [extracellular space] <=> Ethanesulfonate [periplasm] | several | - | UM146_16010 or UM146_12900 or UM146_10035 or UM146_05725 | -
Ethanol transport via diffusion (extracellular to periplasm) | Ethanol [extracellular space] <=> Ethanol [periplasm] | several | - | UM146_16010 or UM146_12900 or UM146_10035 or UM146_05725 | -
Formaldehyde transport via diffusion (extracellular to periplasm) | Formaldehyde [extracellular space] <=> Formaldehyde [periplasm] | several | - | UM146_16010 or UM146_12900 or UM146_10035 or UM146_05725 | -
Iron (III) transport via diffusion (extracellular to periplasm) | Iron (Fe3+) [extracellular space] <=> Iron (Fe3+) [periplasm] | several | - | UM146_16010 or UM146_12900 or UM146_10035 or UM146_05725 | -
Iron (II) transport via diffusion (extracellular to periplasm) | Fe2+ [extracellular space] <=> Fe2+ [periplasm] | several | - | UM146_16010 or UM146_12900 or UM146_10035 or UM146_05725 | -
Formate transport via diffusion (extracellular to periplasm) | Formate [extracellular space] <=> Formate [periplasm] | several | - | UM146_16010 or UM146_12900 or UM146_10035 or UM146_05725 | -
Fructoselysine transporter via diffusion (extracellular) | Fructoselysine [extracellular space] <=> Fructoselysine [periplasm] | several | - | UM146_16010 or UM146_12900 or UM146_10035 or UM146_05725 | -
D-fructuronate transport via diffusion (extracellular) | D-Fructuronate [extracellular space] <=> D-Fructuronate [periplasm] | several | - | UM146_16010 or UM146_12900 or UM146_10035 or UM146_05725 | -
D-fructose transport via diffusion (extracellular to periplasm) | D-Fructose [extracellular space] <=> D-Fructose [periplasm] | several | - | UM146_16010 or UM146_12900 or UM146_10035 or UM146_05725 | -
L-fucose transport via diffusion (extracellular to periplasm) | L-Fucose [extracellular space] <=> L-Fucose [periplasm] | several | - | UM146_16010 or UM146_12900 or UM146_10035 or UM146_05725 | -
Glycero-3-phospho-1-inositol transport via diffusion (extracellular to periplasm) | Sn-Glycero-3-phospho-1-inositol [extracellular space] <=> Sn-Glycero-3-phospho-1-inositol [periplasm] | several | - | UM146_16010 or UM146_12900 or UM146_10035 or UM146_05725 | -
Fumarate transport via diffusion (extracellular to periplasm) | Fumarate [extracellular space] <=> Fumarate [periplasm] | several | - | UM146_16010 or UM146_12900 or UM146_10035 or UM146_05725 | -
Fusidic acid transport via diffusion (extracellular to periplasm) | Fusidic acid [extracellular space] <=> Fusidic acid [periplasm] | several | - | UM146_10035 or UM146_05725 or UM146_12900 or UM146_16010 | -
Glycerophosphserine transport via diffusion (extracellular to periplasm) | Glycerophosphoserine [extracellular space] <=> Glycerophosphoserine [periplasm] | several | - | UM146_16010 or UM146_12900 or UM146_10035 or UM146_05725 | -
D-glucose 1-phosphate transport via diffusion | D-Glucose 1-phosphate [extracellular space] <=> D-Glucose 1-phosphate [periplasm] | several | - | UM146_16010 or UM146_12900 or UM146_10035 or UM146_05725 | -
GDP transport via diffusion (extracellular to periplasm) | GDP [extracellular space] <=> GDP [periplasm] | several | - | UM146_10035 or UM146_05725 or UM146_12900 or UM146_16010 | -
Glycero-3-phosphocholine transport via diffusion (extracellular to periplasm) | Sn-Glycero-3-phosphocholine [extracellular space] <=> Sn-Glycero-3-phosphocholine [periplasm] | several | - | UM146_16010 or UM146_12900 or UM146_10035 or UM146_05725 | -
D-gluconate transport via diffusion (extracellular to periplasm) | D-Gluconate [extracellular space] <=> D-Gluconate [periplasm] | several | - | UM146_16010 or UM146_12900 or UM146_10035 or UM146_05725 | -
Glycero-3-phosphoethanolamine transport via diffusion (extracellular to periplasm) | Sn-Glycero-3-phosphoethanolamine [extracellular space] <=> Sn-Glycero-3-phosphoethanolamine [periplasm] | several | - | UM146_12900 or UM146_10035 or UM146_05725 or UM146_16010 | -
D-glucarate transport via diffusion (extracellular to periplasm) | D-Glucarate [extracellular space] <=> D-Glucarate [periplasm] | several | - | UM146_16010 or UM146_12900 or UM146_10035 or UM146_05725 | -
Glycerophoglycerol transport via diffusion (extracellular to periplasm) | Glycerophosphoglycerol [extracellular space] <=> Glycerophosphoglycerol [periplasm] | several | - | UM146_16010 or UM146_12900 or UM146_10035 or UM146_05725 | -
D-glucuronate 1-phosphate transport via diffusion (extracellular to periplasm) | D-Glucuronate 1-phosphate [extracellular space] <=> D-Glucuronate 1-phosphate [periplasm] | several | - | UM146_16010 or UM146_12900 or UM146_10035 or UM146_05725 | -
D-glucuronat transport via diffusion (extracellular to periplasm) | D-Glucuronate [extracellular space] <=> D-Glucuronate [periplasm] | several | - | UM146_16010 or UM146_12900 or UM146_10035 or UM146_05725 | -
Glycine betaine transport via diffusion (extracellular to periplasm) | Glycine betaine [extracellular space] <=> Glycine betaine [periplasm] | several | - | UM146_16010 or UM146_12900 or UM146_10035 or UM146_05725 | -
Glycerol-2-phosphate transport via diffusion (extracellular to periplasm) | Glycerol 2-phosphate [extracellular space] <=> Glycerol 2-phosphate [periplasm] | several | - | UM146_05725 or UM146_16010 or UM146_12900 or UM146_10035 | -
Glucose transport via diffusion (extracellular to periplasm) | D-Glucose [extracellular space] <=> D-Glucose [periplasm] | several | - | UM146_16010 or UM146_12900 or UM146_10035 or UM146_05725 | -
Glucose 6-phosphate transport via diffusion (extracellular to periplasm) | D-Glucose 6-phosphate [extracellular space] <=> D-Glucose 6-phosphate [periplasm] | several | - | UM146_16010 or UM146_12900 or UM146_10035 or UM146_05725 | -
Glycerol-3-phosphate transport via diffusion (extracellular to periplasm) | Glycerol 3-phosphate [extracellular space] <=> Glycerol 3-phosphate [periplasm] | several | - | UM146_16010 or UM146_12900 or UM146_10035 or UM146_05725 | -
D-glycerate transport via diffusion (extracellular to periplasm) | (R)-Glycerate [extracellular space] <=> (R)-Glycerate [periplasm] | several | - | UM146_16010 or UM146_12900 or UM146_10035 or UM146_05725 | -
L-glutamine transport via diffusion (extracellular to periplasm) | L-Glutamine [extracellular space] <=> L-Glutamine [periplasm] | several | - | UM146_16010 or UM146_12900 or UM146_10035 or UM146_05725 | -
D-galactose 1-phosphate transport via diffusion (extracellular to periplasm) | Alpha-D-Galactose 1-phosphate [extracellular space] <=> Alpha-D-Galactose 1-phosphate [periplasm] | several | - | UM146_16010 or UM146_12900 or UM146_10035 or UM146_05725 | -
Beta D-galactose transport via diffusion (extracellular to periplasm) | Beta D-Galactose [extracellular space] <=> Beta D-Galactose [periplasm] | several | - | UM146_16010 or UM146_12900 or UM146_10035 or UM146_05725 | -
Glycolate transport via diffusion (extracellular to periplasm) | Glycolate [extracellular space] <=> Glycolate [periplasm] | several | - | UM146_16010 or UM146_12900 or UM146_10035 or UM146_05725 | -
Glycerol transport via diffusion (extracellular to periplasm) | Glycerol [extracellular space] <=> Glycerol [periplasm] | several | - | UM146_16010 or UM146_12900 or UM146_10035 or UM146_05725 | -
L-glutamate transport via diffusion (extracellular to periplasm) | L-Glutamate [extracellular space] <=> L-Glutamate [periplasm] | several | - | UM146_16010 or UM146_12900 or UM146_10035 or UM146_05725 | -
Glycine transport via diffusion (extracellular to periplasm) | Glycine [extracellular space] <=> Glycine [periplasm] | several | - | UM146_16010 or UM146_12900 or UM146_10035 or UM146_05725 | -
Glyceraldehyde transport via diffusion (extracellular to periplasm) | D-Glyceraldehyde [extracellular space] <=> D-Glyceraldehyde [periplasm] | several | - | UM146_16010 or UM146_12900 or UM146_10035 or UM146_05725 | -
GMP transport via diffusion (extracellular to periplasm) | GMP [extracellular space] <=> GMP [periplasm] | several | - | UM146_10035 or UM146_05725 or UM146_16010 or UM146_12900 | -
L-galactonate transport via diffusion (extracellular to periplasm) | L-Galactonate [extracellular space] <=> L-Galactonate [periplasm] | several | - | UM146_05725 or UM146_10035 or UM146_12900 or UM146_16010 | -
Guanosine transport via diffusion (extracellular to periplasm) | Guanosine [extracellular space] <=> Guanosine [periplasm] | several | - | UM146_16010 or UM146_12900 or UM146_10035 or UM146_05725 | -
Glutathione (ox) transport via diffusion (extracellular to periplasm) | Oxidized glutathione [extracellular space] <=> Oxidized glutathione [periplasm] | several | - | UM146_16010 or UM146_12900 or UM146_10035 or UM146_05725 | -
D-galactonate transport via diffusion (extracellular to periplasm) | D-Galactonate [extracellular space] <=> D-Galactonate [periplasm] | several | - | UM146_16010 or UM146_12900 or UM146_10035 or UM146_05725 | -

Subsystem: Transport, Outer Membrane Porin